Pathway figure: Biochemical pathways leading to the synthesis of TAG and cholesterol
Paper: Intersection of the unfolded protein response and hepatic lipid metabolism. Ann-Hwee Lee, et al. Cell Mol Life Sci. ;66(17):2835-2850. PMC3096022, F1
Automatic matches of the figure's words to Homo sapiens gene names (unchecked): SCD, HMGCR, FASN
Automatic matches of the figure's words to Mus musculus gene names (unchecked): Tag, Hmgcr, Fasn, Acc

Caption: Biochemical pathways leading to the synthesis of TAG and cholesterol. Glycolytic pathway generates Acetyl CoA from glucose imported into the cell through GLUT2. TAG and cholesterol are synthesized from Acetyl CoA by sequential enzymatic actions. GLUT2 Glucose transporter 2, GK glucokinase, L-PK liver pyruvate kinase, PEP phosphoenolpyruvate, ACC acetyl-CoA carboxylase, FASN fatty acid synthase, SCD stearoyl-CoA desaturase, GPAT glycerol-3-phosphate acyltransferase, DGAT diacylglycerol acyltransferase, HMG-CoA 3-hydroxy-3-methylglutaryl-coenzyme A, HMGCS HMG-CoA synthase, HMGCR HMG-CoA reductase
